Ortholog: rhamnogalacturonan endolyase
KEGG ortholog K18195
Symbol: RGL4, rhiE
EC: 4.2.2.23

Functional classification:
* KEGG Orthology (KO) > Not Included in Pathway or Brite > Unclassified: metabolism > Enzymes with EC numbers
* Enzymes > 4. Lyases > 4.2  Carbon-oxygen lyases > 4.2.2  Acting on polysaccharides > 4.2.2.23  rhamnogalacturonan endolyase

Genes in model organisms:
* Arabidopsis thaliana (thale cress): AT1G09880, AT1G09890, AT1G09910, AT2G22620, AT4G24430, AT4G37950, AT4G38030
* Oryza sativa japonica (Japanese rice): 4346274, 4346275, 4351416

Cross-references:
* CAZy: PL4

References:
* Jensen MH et al. Structural and biochemical studies elucidate the mechanism of rhamnogalacturonan lyase from Aspergillus aculeatus. J Mol Biol 404:100-11 (2010) PMID:20851126
* Laatu M and Condemine G. Rhamnogalacturonate lyase RhiE is secreted by the out system in Erwinia chrysanthemi. J Bacteriol 185:1642-9 (2003) PMID:12591882
